Organism: Deinococcus radiodurans (strain ATCC 13939 / DSM 20539 / JCM 16871 / CCUG 27074 / LMG 4051 / NBRC 15346 / NCIMB 9279 / VKM B-1422 / R1)

Member: Succinate-semialdehyde dehydrogenase [NADP(+)], gene ssdA (DR_A0343), UniProt O32507, EC 1.2.1.79
  succinate semialdehyde + NADP(+) + H2O = succinate + NADPH + 2 H(+) [RHEA:13213]

Pathway: 4-aminobutanoate degradation (amino-acid degradation) in Deinococcus radiodurans (strain ATCC 13939 / DSM 20539 / JCM 16871 / CCUG 27074 / LMG 4051 / NBRC 15346 / NCIMB 9279 / VKM B-1422 / R1).
